Signaling mucin MSB2 (MSB2, YGR014W, UniProt P32334); also called Multicopy suppressor of bud emergence 2, Osmosensor MSB2

Organism: Saccharomyces cerevisiae S288C
General function: signal transduction involved in filamentous growth
Specific function: Plasma membrane signaling mucin that promotes activation of the MAPK for the filamentous growth pathway. Partially redundant with the SHO1 osmosensing branch for the activation of STE11.

Gene Ontology:
Function: hyperosmotic response; extracellular region; cellular bud site selection; establishment of cell polarity; fungal-type cell wall organization; cell surface; osmosensory signaling pathway via Sho1 osmosensor; site of polarized growth; osmosensor activity; response to osmotic stress; integral component of plasma membrane; signal transduction involved in filamentous growth